Candidate Homo sapiens genes, from OCR of the figure and alias matching: HSPA5, DDRGK1, DDIT3, EIF2AK3

Caption: IRE1α is stabilized through a physical interaction with DDRGK1 under homeostatic conditions. The loss of DDRGK1 decreases the protein abundance of IRE1α and activates the PERK-eIF2α-CHOP apoptotic pathway.
Paper: A critical role of DDRGK1 in endoplasmic reticulum homoeostasis via regulation of IRE1α stability. Jiang Liu, et al. Nat Commun. 2017;8:14186. PMC5290148, F9
Pathway figure: A critical role of DDRGK1 in endoplasmic reticulum homoeostasis via regulation of IRE1A stability
